2 reactions in ModelSEED biochemistry, ordered through shared intermediates.

1. rxn18071 | Folatepolyglutamate(n) | H2O => L-Glutamate | EC 3.4.19.9; dG'0 -107.4 +/- 0.8 kcal/mol (Group contribution)
2. rxn41933 | Folatepolyglutamate(n) | 2 H2O + THF-GLU-N <=> 2 L-Glutamate + Tetrahydrofolate | EC 3.4.19.9

The MetaCyc pathway above is glutamate removal from folates.
Classes: Folate Biosynthesis; Vitamin Biosynthesis; Cofactor, Prosthetic Group, Electron Carrier, and Vitamin Biosynthesis